Organism: Homo sapiens
Type: enzyme
EC: 3.1.3.48
Location: Membrane; Single-pass type I membrane protein
General function: Involved in phosphatase activity
Specific function: May be involved in the regulation of specific developmental processes in the CNS.
Domains: fn3 (PF00041), Carb_anhydrase (PF00194), Y_phosphatase (PF00102)

## Reactions
Protein tyrosine phosphate + Water = protein tyrosine + Phosphate (experimental data)

## Pathways
Epithelial cell signaling in Helicobacter pylori infection (map05120)

## Associated metabolites
Phosphate; Water

## Gene Ontology
Biological process: axonogenesis; central nervous system development
Cellular component: integral to plasma membrane; proteinaceous extracellular matrix; perineuronal net
Function: phosphoric ester hydrolase activity; phosphatase activity; protein tyrosine phosphatase activity; phosphoprotein phosphatase activity; hydrolase activity, acting on ester bonds; hydrolase activity; catalytic activity
Molecular function: transmembrane receptor protein tyrosine phosphatase activity; protein tyrosine/threonine phosphatase activity
Process: cellular metabolic process; phosphorus metabolic process; phosphate metabolic process; dephosphorylation; protein amino acid dephosphorylation; metabolic process

## References
PMID 12690205, PMID 16335952, PMID 12853948, PMID 9653645, PMID 2169617, PMID 2170109, PMID 1323835, PMID 8387522

Protein: Receptor-type tyrosine-protein phosphatase zeta (gene PTPRZ1, UniProt P23471, HMDBP08953, locus 7q31.3); also called Protein-tyrosine phosphatase receptor type Z polypeptide 1, Protein-tyrosine phosphatase receptor type Z polypeptide 2, R-PTP-zeta, R-PTP-zeta-2